Regulation of the Wnt/Beta-catenin signaling pathway when it is inactive (OFF) and when it is active (ON)
The Role Played by Wnt/β-Catenin Signaling Pathway in Acute Lymphoblastic Leukemia. Francesca Chiarini, et al. Int J Mol Sci. 2020 Feb;21(3):1098. PMC7037748, F2

Schematic representation of the regulation of the Wnt/β-catenin signaling pathway when it is inactive (OFF) and when it is active (ON). OFF: ZNRF3 and RNF43 are transmembrane molecules that downregulate Wnt/β-catenin signaling. They promote the ubiquitination (UB) and lysosomal degradation of Fzd and LRP5/6. Secreted SFRP, APCDD1, and WIF can directly bind Fzd to prevent activation of receptors. Other Wnt antagonists, Dkk1 and Wise, inhibit by binding to the co-receptors LRP5/6. GRG/TLE, CtBP1, and HDAC negatively control Wnt/β-catenin pathway binding to TCF. ON: The Wnt agonists R-spondins interact on the cell surface with members of the LGR4/5 family to enhance Wnt signaling. Binding of R-spondin to ZNRF3/RNF43 inhibits ZNRF3, which enhances the Wnt/β-catenin pathway activity. Norrin acts by interacting with Fzd4 and requiring LRP5/6 for its activation. Arrows show activation while T-bars show inhibition.

Text mining of the figure suggests these Homo sapiens genes: RNF43, ZNRF3, DKK1, APCDD1, SOST, LRP6, LRP5, LGR4, LGR5, CTNNB1
